Reactions of a LIPID MAPS pathway map (mouse):

Serine + Palmitoyl-CoA => 3-keto-sphinganine; enzyme: Sptlc1/Sptlc2
3-keto-sphinganine => Sphinganine + (unlabelled junction in the map); enzyme: Fvt1
Sphinganine => Sphinganine-P; enzyme: Sphk1/Sphk2
Sphinganine-P => hexadecanal + Ethanolamine-P; enzyme: Sgpl1
DH Ceramide => DH Ceramide-P; enzyme: Cerk
C24DH Cer => C24DH Sphingomyelin; enzyme: Tmem23
C24DH Cer => C24DH GlcCer; enzyme: Ugcg
C24DH Cer => DH Gal Ceramide; enzyme: Ugt8a
C24DH Cer => C24 Cer; enzyme: Degs1/Degs2
C24 Cer => C24 CerP; enzyme: Cerk
C24 Cer => Gal Ceramide; enzyme: Ugt8a, Ugt8a
C24 Cer => C24 GlcCer; enzyme: Ugcg
C24DH Sphingomyelin => C24DH Cer; enzyme: Smpd1
C24 Sphingomyelin => C24 Cer; enzyme: Smpd1
C24 Cer => Sphingosine; enzyme: Asah1
Sphingosine-P => hexadecanal + Ethanolamine-P; enzyme: Sgpl1
Sphingosine => Sphingosine-P; enzyme: Sphk1/Sphk2
Sphingosine-P => Sphingosine; enzyme: Ppap2a/Ppap2b/Ppap2c
(unlabelled junction in the map) => C24DH Cer; enzyme: Lass2
(unlabelled junction in the map) => (unlabelled junction in the map)
C24 Cer => C24 Sphingomyelin; enzyme: Tmem23

This is Sphingolipid pathway (C24:0 N-acyl substituent) (Sphpathway24).